Leukotriene B4 + NAD+ <=> 12-Keto-leukotriene B4 + H+ + NADH
KEGG reaction R03863

[Equation]
Leukotriene B4 + NAD+ <=> 12-Keto-leukotriene B4 + H+ + NADH

[Compounds]
NAD+ (C00003, C21H28N7O14P2)
NADH (C00004, C21H29N7O14P2)
H+ (C00080, H)
Leukotriene B4 (C02165, C20H32O4)
12-Keto-leukotriene B4 (C05949, C20H30O4)

[Substrate-product pairs]
NAD+ / NADH (RC00001)
Leukotriene B4 / 12-Keto-leukotriene B4 (RC00241)

[Pathways]
Arachidonic acid metabolism (map00590)

[Enzymes]
13,14-dehydro-15-oxoprostaglandin 13-reductase (EC 1.3.1.48)

[Orthologs]
prostaglandin reductase 3 (PTGR3, ZADH2, K07119): human PTGR3
prostaglandin reductase 1 (PTGR1, LTB4DH, K13948): human PTGR1
prostaglandin reductase 2 (PTGR2, ZADH1, K13949): human PTGR2

[Comment]
NADP+ (see R03864)

[References]
Mesa J et al. Human prostaglandin reductase 1 (PGR1): Substrate specificity, inhibitor analysis and site-directed mutagenesis. Chem Biol Interact 234:105-13 (2015) PMID:25619643
